Organism: Homo sapiens
Source: UniProt location, features

Members (350):
1. 113, AIFM2, AKAP12, AKAP5, AKAP7, ALDH3B1, ALPG, ALPI, ALPL, ALPP, ANXA13, ARC, ARF4, ARF5, ARF6, ARL1, ARL13B, ART1, ART3, ART4, BASP1, BCAN, BLK, BROX, BST1, BST2, CA4, CD109, CD14, CD160, CD177, CD24, CD48, CD52, CD55, CD59, CDC42SE1, CDC42SE2, CDH13, CEACAM5, CEACAM6, CEACAM7, CEACAM8, CFC1, CHCHD6, CHMP3, CHMP6, CHP1, CIB1, CLIP3
2. CNP, CNTFR, CNTN1, CNTN2, CNTN3, CNTN4, CNTN5, CNTN6, CPLX3, CPLX4, CPM, CPO, CRIPTO, CYRIA, CYRIB, CYS1, DHH, DLG2, DNAJA1, DNAJA2, DNAJA4, DNAJC5, DNAJC5B, DNAJC5G, DPEP1, DPEP2, DPEP3, DYM, EFNA1, EFNA2, EFNA3, EFNA4, EFNA5, EFR3A, EFR3B, ENPP6, ERVK-10, ERVK-19, ERVK-21, ERVK-24, ERVK-5, ERVK-6, ERVK-7, ERVK-8, ERVK-9, FBXL2, FCER2, FCGR3B, FLOT2, FMNL1
3. FMNL3, FOLR1, FOLR2, FRS3, GABARAPL1, GABARAPL3, GAD2, GAS1, GBP2, GBP5, GFRA1, GFRA2, GFRA3, GFRA4, GLIPR1L1, GLIPR2, GLUL, GML, GNA11, GNA12, GNA13, GNAI1, GNAI2, GNAI3, GNAO1, GNAQ, GNAS, GNAZ, GOLGA7, GOLGA7B, GOLIM4, GORASP2, GP2, GPC1, GPC2, GPC3, GPC4, GPC5, GPC6, GPIHBP1, GPRIN1, GRK1, GRK6, GRK7, GUCA1A, GUCA1B, HCCS, HCK, HERVK, HID1
4. HJV, HPCAL1, HRAS, HYAL2, IGSF21, IHH, INPP5A, ITGA3, ITGA6, ITGB4, ITLN1, IZUMO1R, JMY, KCNIP2, KCNIP3, KRAS, LRRC57, LSAMP, LY6D, LY6E, LY6G6C, LY6G6D, LY6H, LY6K, LY6L, LY6S, LYN, LYNX1, LYPD1, LYPD2, LYPD3, LYPD4, LYPD5, LYPD6, LYPD6B, LYPD8, MAP1LC3A, MAP1LC3B, MAP1LC3B2, MAP1LC3C, MAPK10, MARCKS, MARCKSL1, MBLAC2, MDGA1, MDGA2, MELTF, MMP17, MMP25, MPP1
5. MREG, MS4A1, MSLN, MSRA, MTARC1, NCAM1, NCDN, NCS1, NDUFAF4, NEGR1, NIBAN1, NIBAN2, NMNAT2, NOD1, NOD2, NRAS, NRN1, NRN1L, NT5E, NTM, NTNG1, NTNG2, OLR1, OMG, OPCML, OTOA, PAFAH2, PALM, PALM2AKAP2, PALM3, PARK7, PCMTD1, PDE2A, PDE6B, PHACTR2, PI4K2A, PICK1, PIK3R4, PLA2G4C, PLD2, PLEKHN1, PLET1, PPM1A, PPM1B, PPM1G, PPP1R16A, PPP1R16B, PPP3R1, PRKACA, PRKACB
6. PRKG2, PRND, PRNP, PRSS21, PRSS41, PRSS42P, PRSS55, PSCA, PSKH1, PSMC1, PTP4A1, RAB11A, RAB21, RAB22A, RAB24, RAB27A, RAB27B, RAB32, RAB33B, RAB36, RAB42, RAB43, RAB5A, RAB5B, RAB5C, RAB6A, RAB6B, RAET1G, RAET1L, RAP1A, RASD2, RBSN, RECK, RFTN1, RFTN2, RGMA, RGMB, RGS16, RGS19, RGS20, RGS7BP, RHOB, RHOQ, RHOU, RNF125, RNF141, RPE65, RPS8, RRAS2, RTL8C
7. RTN4R, RTN4RL1, RTN4RL2, SCIMP, SEMA7A, SMPD3, SMPDL3B, SNAP23, SNAP25, SPACA4, SPAM1, SPECC1, SPRN, SRC, STK16, STK32A, STOML2, SVIP, TBC1D3, TBC1D3B, TBC1D3C, TBC1D3D, TBC1D3E, TBC1D3F, TBC1D3G, TBC1D3H, TBC1D3I, TBC1D3K, TBC1D3L, TECTA, TECTB, TESC, TEX101, TFPI, TGM1, THY1, TMEM106C, TNFRSF10C, TREH, UBL3, UCHL1, ULBP1, ULBP2, ULBP3, UMOD, USP32, VNN1, VNN2, XPNPEP2, ZFAND2B

Category: Lipid-anchor